Organism: Salmonella enteritidis PT4 (strain P125109)

Member: Undecaprenyl phosphate-alpha-4-amino-4-deoxy-L-arabinose arabinosyl transferase, gene arnT (SEN2283), UniProt B5R274, EC 2.4.2.43
  4-amino-4-deoxy-alpha-L-arabinopyranosyl di-trans,octa-cis-undecaprenyl phosphate + lipid IVA = lipid IIA + di-trans,octa-cis-undecaprenyl phosphate.
  Location: Cell inner membrane; Multi-pass membrane protein
  Function: Catalyzes the transfer of the L-Ara4N moiety of the glycolipid undecaprenyl phosphate-alpha-L-Ara4N to lipid A. The modified arabinose is attached to lipid A and is required for resistance to polymyxin and cationic antimicrobial peptides.
  Evidence for the pathway: by sequence model

Pathway: 4-amino-4-deoxy-beta-L-arabinose-lipid A biosynthesis (lipopolysaccharide metabolism) in Salmonella enteritidis PT4 (strain P125109).
